Pathway: Galactose metabolism - Homo sapiens (human)
KEGG pathway hsa00052
Organism: Homo sapiens (human) (Eukaryotes > Animals > Mammals > Primates)
Class: Metabolism > Carbohydrate metabolism

## Galactose degradation, Leloir pathway, galactose => alpha-D-glucose-1P (module M00632, complete in this genome)
1) D-Galactose <=> alpha-D-Galactose (R10619, EC 5.1.3.3). Catalysed by aldose 1-epimerase: GALM (130589).
2) alpha-D-Galactose => alpha-D-Galactose 1-phosphate. ATP + alpha-D-Galactose <=> ADP + alpha-D-Galactose 1-phosphate (R01092, EC 2.7.1.6). Catalysed by galactokinase: GALK1 (2584).
3) alpha-D-Galactose 1-phosphate + UDP-glucose <=> UDP-alpha-D-galactose + D-Glucose 1-phosphate. UDP-glucose + alpha-D-Galactose 1-phosphate <=> D-Glucose 1-phosphate + UDP-alpha-D-galactose (R00955, EC 2.7.7.12). Catalysed by UDPglucose--hexose-1-phosphate uridylyltransferase: GALT (2592).
4) UDP-alpha-D-galactose <=> UDP-glucose. UDP-glucose <=> UDP-alpha-D-galactose (R00291, EC 5.1.3.2). Catalysed by UDP-glucose 4-epimerase: GALE (2582).

## Further reactions
* D-Galactose <=> Galactitol. D-Galactose + NADH + H+ <=> Galactitol + NAD+ (R01093, EC 1.1.1.21). Catalysed by aldehyde reductase: AKR1B1 (231), AKR1B15 (441282), AKR1B10 (57016).
* D-Tagatose 6-phosphate <=> D-Tagatose 1,6-bisphosphate. D-Tagatose 6-phosphate + ATP <=> D-Tagatose 1,6-bisphosphate + ADP (R03236, EC 2.7.1.11). Catalysed by 6-phosphofructokinase 1: PFKL (5211), PFKM (5213), PFKP (5214).
* D-Tagatose 6-phosphate <=> D-Tagatose 1,6-bisphosphate. CTP + D-Tagatose 6-phosphate <=> CDP + D-Tagatose 1,6-bisphosphate (R03237, EC 2.7.1.11). Catalysed by 6-phosphofructokinase 1: PFKL, PFKM, PFKP.
* D-Tagatose 6-phosphate <=> D-Tagatose 1,6-bisphosphate. UTP + D-Tagatose 6-phosphate <=> UDP + D-Tagatose 1,6-bisphosphate (R03238, EC 2.7.1.11). Catalysed by 6-phosphofructokinase 1: PFKL, PFKM, PFKP.
* D-Tagatose 6-phosphate <=> D-Tagatose 1,6-bisphosphate. ITP + D-Tagatose 6-phosphate <=> IDP + D-Tagatose 1,6-bisphosphate (R03239, EC 2.7.1.11). Catalysed by 6-phosphofructokinase 1: PFKL, PFKM, PFKP.
* D-Galactose <=> Galactitol. D-Galactose + NADPH + H+ <=> Galactitol + NADP+ (R01095, EC 1.1.1.21). Catalysed by aldehyde reductase: AKR1B1, AKR1B15, AKR1B10.
* UDP-alpha-D-galactose => Lactose. UDP-alpha-D-galactose + D-Glucose <=> UDP + Lactose (R00503, EC 2.4.1.22). Catalysed by alpha-lactalbumin: LALBA (3906); beta-1,4-galactosyltransferase 1: B4GALT1 (2683); beta-1,4-galactosyltransferase 2: B4GALT2 (8704).
* Lactose => alpha-D-Glucose + D-Galactose. Lactose + H2O <=> alpha-D-Glucose + D-Galactose (R01678, EC 3.2.1.108, 3.2.1.23). Catalysed by lactase-phlorizin hydrolase: LCT (3938); beta-galactosidase: GLB1 (2720).
* alpha-D-Glucose <=> alpha-D-Glucose 6-phosphate. ATP + alpha-D-Glucose <=> ADP + alpha-D-Glucose 6-phosphate (R01786, EC 2.7.1.1, 2.7.1.2). Catalysed by hexokinase: HK1 (3098), HK2 (3099), HK3 (3101), HKDC1 (80201); glucokinase: GCK (2645).
* alpha-D-Glucose 6-phosphate <=> alpha-D-Glucose. alpha-D-Glucose 6-phosphate + H2O <=> alpha-D-Glucose + Orthophosphate (R01788, EC 3.1.3.9). Catalysed by glucose-6-phosphatase: G6PC1 (2538), G6PC2 (57818), G6PC3 (92579).
* alpha-D-Galactosyl-(1->3)-1D-myo-inositol <=> D-Galactose + myo-Inositol. alpha-D-Galactosyl-(1->3)-1D-myo-inositol + H2O <=> myo-Inositol + D-Galactose (R01194, EC 3.2.1.22). Catalysed by alpha-galactosidase: GLA (2717).
* Raffinose => Sucrose. Raffinose + H2O <=> D-Galactose + Sucrose (R01103, EC 3.2.1.22). Catalysed by alpha-galactosidase: GLA.
* Sucrose => D-Glucose + D-Fructose. Sucrose + H2O <=> D-Fructose + D-Glucose (R00801, EC 3.2.1.10, 3.2.1.20, 3.2.1.48). Catalysed by sucrase-isomaltase: SI (6476); maltase-glucoamylase: MGAM (8972), MGAM2 (93432); lysosomal alpha-glucosidase: GAA (2548); neutral alpha-glucosidase C: GANC (2595).
* Melibiose => D-Galactose + D-Glucose. Melibiose + H2O <=> D-Galactose + D-Glucose (R01101, EC 3.2.1.22). Catalysed by alpha-galactosidase: GLA.
* Stachyose => D-Galactose + Raffinose. Stachyose + H2O <=> Raffinose + D-Galactose (R03634, EC 3.2.1.22). Catalysed by alpha-galactosidase: GLA.
* D-Gal alpha 1->6D-Gal alpha 1->6D-Glucose => Melibiose + D-Galactose. D-Gal alpha 1->6D-Gal alpha 1->6D-Glucose + H2O <=> D-Galactose + Melibiose (R05549, EC 3.2.1.22). Catalysed by alpha-galactosidase: GLA.
* D-Glucose 1-phosphate <=> UDP-glucose. UTP + D-Glucose 1-phosphate <=> Diphosphate + UDP-glucose (R00289, EC 2.7.7.9). Catalysed by UTP--glucose-1-phosphate uridylyltransferase: UGP2 (7360).
* D-Glucose 1-phosphate <=> alpha-D-Glucose 6-phosphate (R00959, EC 5.4.2.2). Catalysed by phosphoglucomutase: PGM1 (5236); phosphoglucomutase / phosphopentomutase: PGM2 (55276).
* 3-beta-D-Galactosyl-sn-glycerol <=> Glycerol + D-Galactose. 3-beta-D-Galactosyl-sn-glycerol + H2O <=> D-Galactose + Glycerol (R01104, EC 3.2.1.22). Catalysed by alpha-galactosidase: GLA.
* Epimelibiose <=> D-Mannose + D-Galactose. Epimelibiose + H2O <=> D-Mannose + D-Galactose (R01329, EC 3.2.1.22). Catalysed by alpha-galactosidase: GLA.
* Melibiitol <=> D-Sorbitol + D-Galactose. Melibiitol + H2O <=> D-Sorbitol + D-Galactose (R02926, EC 3.2.1.22). Catalysed by alpha-galactosidase: GLA.

## Compounds on the reference map, across all species
UDP-glucose; D-Glucose; UDP-alpha-D-galactose; D-Fructose 6-phosphate; Sucrose; D-Fructose; D-Glucose 1-phosphate; Glycerone phosphate; Glycerol; D-Glyceraldehyde 3-phosphate; D-Galactose; myo-Inositol; D-Mannose; Lactose; alpha-D-Glucose; alpha-D-Galactose 1-phosphate; Raffinose; D-Glyceraldehyde; alpha-D-Glucose 6-phosphate; D-Sorbitol; D-Tagatose; D-Galactonate; alpha-D-Galactose; D-Tagatose 6-phosphate; D-Galactose 6-phosphate; N-Acetyl-D-galactosamine; 2-Dehydro-3-deoxy-D-galactonate; alpha-D-Galactosyl-(1->3)-1D-myo-inositol; 2-Dehydro-3-deoxy-6-phospho-D-galactonate; Stachyose; Galactitol; D-Galactosamine; D-Galactono-1,5-lactone; D-Galactono-1,4-lactone; UDP-alpha-D-galactofuranose; D-Tagatose 1,6-bisphosphate; Lactose 6'-phosphate; Melibiitol; Epimelibiose; 3-beta-D-Galactosyl-sn-glycerol; Melibiose; D-Gal alpha 1->6D-Gal alpha 1->6D-Glucose; Galactan; Galactitol 1-phosphate; N-Acetyl-D-galactosamine 6-phosphate; D-Galactosamine 6-phosphate

## Modules complete in this genome
* Galactose degradation, Leloir pathway, galactose => alpha-D-glucose-1P (M00632)
* UDP-Gal biosynthesis, Gal => UDP-Gal (M00554)

## Network elements
* Galactose degradation (N00847): Gal -- GALM >> GALK1 >> GALT >> GALE -> UDP-Glc

## Drugs
* Acarbose (JAN/USAN/INN); Miglitol (JP18/USAN/INN); Voglibose (JP18/USAN/INN); Epalrestat (JP18/INN); Risarestat (INN); Fidarestat (JAN/INN); Tolrestat (USAN/INN); Zopolrestat (USAN/INN); Alrestatin sodium (USAN); Alglucosidase alfa (USAN/INN); Camiglibose (USAN); Lidorestat (USAN); Minalrestat (USAN/INN); Ponalrestat (USAN/INN); Zenarestat (USAN/INN); Sacrosidase (USAN); Sorbinil (USAN/INN); Ranirestat (JAN/INN); Duvoglustat (USAN/INN); Duvoglustat hydrochloride (USAN); Emiglitate (JAN/INN); Avalglucosidase alfa (USAN/INN); Cipaglucosidase alfa (USAN); Clervonafusp alfa (USAN/INN); Govorestat (USAN/INN); Caficrestat (USAN/INN)

## Related pathways
* Glycolysis / Gluconeogenesis; Pentose phosphate pathway; Pentose and glucuronate interconversions; Fructose and mannose metabolism; Amino sugar and nucleotide sugar metabolism
